MNXR99952: Beta-galactosidase, lysosomal

Reaction: D-Galactose (MNXM1364488) + Keratan sulfate I, degradation product 24 (MNXM8794) = Keratan sulfate I, degradation product 23 (MNXM8793) + H2O (WATER)
Not balanced or not checked.

The same reaction in each source database:
- BiGG GALASE9ly (Beta-galactosidase, lysosomal): D-Galactose + Keratan sulfate I, degradation product 24 = H2O H2O + Keratan sulfate I, degradation product 23
